Organism: Homo sapiens
Source: CellChatDB v2

Ligand -> receptor pairs (+ joins subunits):
PROK1 -> PROKR2 (secreted signaling; PMID 24496457)
PROK1 -> PROKR1 (secreted signaling; PMID 24496457)
PROK2 -> PROKR1 (secreted signaling; PMID 24496457)
PROK2 -> PROKR2 (secreted signaling; PMID 24496457)

Ligand-side genes: PROK1 (Prokineticin-1); PROK2 (Prokineticin-2)
Receptor genes: PROKR1 (Prokineticin receptor 1); PROKR2 (Prokineticin receptor 2)

Signalling family: PROK signalling